4-Methyl-2-oxopentanoate
KEGG compound C00233
Also called: 2-Oxoisocaproate; alpha-Ketoisocaproate

[Properties]
Formula: C6H10O3
Exact mass: 130.0630
Mol weight: 130.14

[Reactions]
L-Leucine + H2O + NAD+ <=> 4-Methyl-2-oxopentanoate + Ammonia + NADH + H+ (R01088, EC 1.4.1.9)
L-Leucine + 2-Oxoglutarate <=> 4-Methyl-2-oxopentanoate + L-Glutamate (R01090, EC 2.6.1.42, 2.6.1.6)
4-Methyl-2-oxopentanoate + CoA + NAD+ <=> 3-Methylbutanoyl-CoA + CO2 + NADH + H+ (R01651, EC 1.2.1.25)
4-Methyl-2-oxopentanoate + CO2 <=> (2S)-2-Isopropyl-3-oxosuccinate (R01652, EC 1.1.1.85)
4-Methyl-2-oxopentanoate + Enzyme N6-(lipoyl)lysine <=> [Dihydrolipoyllysine-residue (2-methylpropanoyl)transferase] S-(3-methylbutanoyl)dihydrolipoyllysine + CO2 (R01702, EC 1.2.4.4)
4-Methyl-2-oxopentanoate + Thiamin diphosphate <=> 3-Methyl-1-hydroxybutyl-ThPP + CO2 (R07601, EC 1.2.4.4)
4-Methyl-2-oxopentanoate + CoA + 2 Oxidized ferredoxin <=> 3-Methylbutanoyl-CoA + CO2 + 2 Reduced ferredoxin + H+ (R08566, EC 1.2.7.7)
(2R,3S)-3-Isopropylmalate + NAD+ <=> 4-Methyl-2-oxopentanoate + CO2 + NADH + H+ (R10052, EC 1.1.1.85)
4-Methyl-2-oxopentanoate + Malonyl-[acyl-carrier protein] + Protein N6-(lipoyl)lysine <=> 5-Methyl-3-oxohexanoyl-[acyl-carrier-protein] + [Protein]-N6-[(R)-dihydrolipoyl]-L-lysine + 2 CO2 (R13437, EC 2.3.1.328)

[Pathways]
Valine, leucine and isoleucine degradation (map00280)
Valine, leucine and isoleucine biosynthesis (map00290)
Lipoic acid metabolism (map00785)
Metabolic pathways (map01100)
Biosynthesis of secondary metabolites (map01110)
2-Oxocarboxylic acid metabolism (map01210)
Biosynthesis of amino acids (map01230)

[Modules]
Leucine degradation, leucine => acetoacetate + acetyl-CoA (M00036)
Leucine biosynthesis, 2-oxoisovalerate => 2-oxoisocaproate (M00432)

[Networks]
Valine, leucine and isoleucine degradation (nt06024)
Lipoic acid metabolism (nt06032)

[Classification]
Compounds with biological roles > Organic acids > Carboxylic acids > 2-Oxocarboxylic acids

[Cross-references]
CAS: 816-66-0
PubChem: 3532
ChEBI: 17865 48430
KNApSAcK: C00019677
PDB-CCD: COI[PDBj]
J-GLOBAL: J39.557I
